One subsystem of iSF_1195, a genome-scale metabolic model of Shigella flexneri 2a str. 301: 2 reactions and 2 genes.

reaction | equation | compartment | EC | gene rule | PMID
Piperideine dehydrogenase | 2 H2O + NAD+ + Piperideine → 5-Aminopentanoate + H+ + NADH | cytosol | 1.5.1 | yhaE [SF3162] | -
Glutaryl-CoA synthetase | ATP + CoA + Glutarate → ADP + Glutaryl-CoA mitochondria + Phosphate | cytosol | 6.2.1.6 | sucD [SF0568] | -

Genes: yhaE, sucD

Subsystem: Lysine Metabolism